OTUD7B (OTU domain containing 7B)
Signalling relations curated in SPIKE. Organism: Homo sapiens.

Interacts with: CCDC50 (Y2H) [PMID 18029035]; TRAF6 (Y2H) [PMID 11463333, 17145710]; CASP8 (IP) [PMID 19427028]; TNIP2 (Y2H) [PMID 18029035]